cyanamide hydratase
Rhea reaction RHEA:23056

Enzyme classification: EC 4.2.1.69, cyanamide hydratase
Equation: urea = cyanamide + H2O
Left side:
- urea: CHEBI:16199; formula CH4N2O, charge 0; SMILES NC(N)=O
Right side:
- cyanamide: CHEBI:16698; formula CH2N2, charge 0; SMILES N#CN
- H2O [water]: CHEBI:15377; formula H2O, charge 0; SMILES O
Reaction SMILES (left to right): NC(N)=O>>N#CN.[H]O[H]
Status: approved, chemically balanced.
Gene Ontology function: GO:0018820 cyanamide hydratase activity
Cross-references: MetaCyc CYANAMIDE-HYDRATASE-RXN; KEGG R00778
Comment: Published in Stransky, H. and Amberger, A. Isolation and properties of a cyanamide hydratase (EC 4.2.1) from Myrothecium verrucaria. Z. Pflanzenphysiol. 70 (1973) 74–87.

Enzymes curated in Swiss-Prot (22 proteins, 15 organisms):
- Albifimbria verrucaria (Myrothecium leaf spot and pod blight fungus) (Myrothecium verrucaria): CAH, Cyanamide hydratase (P22143; experimental; PMID:16173468, PMID:18182434, PMID:2034671)
- Homo sapiens (Human): CA1, Carbonic anhydrase 1 (P00915; experimental; PMID:10550681); CA2, Carbonic anhydrase 2 (P00918; experimental; PMID:10550681, PMID:11015219)
- Saccharomyces cerevisiae (strain ATCC 204508 / S288c) (Baker's yeast): DDI2, Cyanamide hydratase DDI2 (P0CH63; experimental; PMID:25847245); DDI3, Cyanamide hydratase DDI3 (P0CH64; experimental; PMID:25847245)
- Bos taurus (Bovine): CA2, Carbonic anhydrase 2 (P00921; by similarity); CA1, Carbonic anhydrase 1 (Q1LZA1; by similarity)
- Equus caballus (Horse): CA1, Carbonic anhydrase 1 (P00917; by similarity)
- Gallus gallus (Chicken): CA2, Carbonic anhydrase 2 (P07630; by similarity)
- Gorilla gorilla gorilla (Western lowland gorilla): CA1, Carbonic anhydrase 1 (Q7M316; by similarity)
- Macaca mulatta (Rhesus macaque): CA1, Carbonic anhydrase 1 (P00916; by similarity)
- Macaca nemestrina (Pig-tailed macaque): CA1, Carbonic anhydrase 1 (P35217; by similarity)
- Monodelphis domestica (Gray short-tailed opossum): CA1, Carbonic anhydrase 1 (Q8HY33; by similarity)
- Mus musculus (Mouse): Ca2, Carbonic anhydrase 2 (P00920; by similarity); Ca1, Carbonic anhydrase 1 (P13634; by similarity)
- Oryctolagus cuniculus (Rabbit): CA2, Carbonic anhydrase 2 (P00919; by similarity); CA1, Carbonic anhydrase 1 (P07452; by similarity)
- Ovis aries (Sheep): CA2, Carbonic anhydrase 2 (P00922; by similarity); CA1, Carbonic anhydrase 1 (P48282; by similarity)
- Pan troglodytes (Chimpanzee): CA1, Carbonic anhydrase 1 (Q7M317; by similarity)
- Rattus norvegicus (Rat): Ca1, Carbonic anhydrase 1 (B0BNN3; by similarity); Ca2, Carbonic anhydrase 2 (P27139; by similarity)

Literature: PMID:25847245
